MNXR197235: NADH:ubiquinone oxidoreductase (Na+-translocating)

Reaction: NADH (MNXM10) [side 1] + Na(+) (MNXM27) [side 1] + a ubiquinone (MNXM731778) [side 1] = Na(+) (MNXM27) [side 2] + a ubiquinol (MNXM732273) [side 1] + NAD(+) (MNXM8) [side 1]
Not balanced or not checked. Transport between compartments.
Compounds:
- NADH (MNXM10; chebi:57945), C21H27N7O14P2, charge -2, SMILES NC(=O)C1=CN([C@@H]2O[C@H](COP(=O)([O-])OP(=O)([O-])OC[C@H]3O[C@@H](N4C=NC5=C4N=CN=C5N)[C@H](O)[C@@H]3O)[C@@H](O)[C@H]2O)C=CC1
- Na(+) (MNXM27; chebi:29101), Na, charge 1, SMILES [Na+]
- a ubiquinone (MNXM731778; metacycM:Ubiquinones), C14H17O4*, charge 0, SMILES [*]C/C(C)=C/CC1=C(C)C(=O)C(OC)=C(OC)C1=O
- a ubiquinol (MNXM732273; metacycM:Ubiquinols), C14H19O4*, charge 0, SMILES [*]C/C(C)=C/CC1=C(C)C(O)=C(OC)C(OC)=C1O
- NAD(+) (MNXM8; chebi:57540), C21H26N7O14P2, charge -1, SMILES NC(=O)C1=CC=C[N+]([C@@H]2O[C@H](COP(=O)([O-])OP(=O)([O-])OC[C@H]3O[C@@H](N4C=NC5=C4N=CN=C5N)[C@H](O)[C@@H]3O)[C@@H](O)[C@H]2O)=C1
EC numbers: 1.6.5.8 (Transferred entry: 7.2.1.1); 7.2.1.1 (NADH:ubiquinone reductase (Na(+)-transporting))

The same reaction in each source database:
- ModelSEED rxn27363 (NADH:ubiquinone oxidoreductase (Na+-translocating); (Na+-NQR); NADH:ubiquinone reductase (Na+-transporting); Na+-translocating NADH-quinone reductase; TRANS-RXN-214.ce): NADH [inside] + H+ [inside] + Na+ [inside] + Ubiquinones [inside] = NAD [inside] + Na+ [outside] + Ubiquinols [inside]
